DGCR8: innate immunity interactions
Curated in InnateDB. Organism: Homo sapiens.

- TNFRSF10B (TRAIL-R2) physically associates with DGCR8 (physical association). coimmunoprecipitation, epithelial cell, carcinoma cell line, PMID 24120475
- TNFRSF10B (TRAIL-R2) physically associates with microprocessor complex (DROSHA, DGCR8) and accessory proteins DDX5, ILF2, ILF3, and hnRNPA1 (complex assembly). coimmunoprecipitation, epithelial cell, carcinoma cell, PMID 24120475
- TNFRSF10B (TRAIL-R2) physically associates with microprocessor complex (DROSHA, DGCR8) and accessory proteins DDX5, ILF2, ILF3, and hnRNPA1 (complex assembly). confocal microscopy, epithelial cell, carcinoma cell line, PMID 24120475